type 2 DNA topoisomerase 6 subunit B-like
KEGG ortholog K24789
Symbol: TOP6BL

## Diseases
  Recurrent hydatidiform moles (H00289)

## Functional classification
  KEGG Orthology (KO) > Brite Hierarchies > Protein families: genetic information processing > Chromosome and associated proteins
  Chromosome and associated proteins > Eukaryotic type > Meiosis-specific proteins > DSB formation-related proteins

## Genes in model organisms
  Homo sapiens (human): TOP6BL
  Mus musculus (house mouse): Top6bl
  Danio rerio (zebrafish): top6bl

## References
  Erratum for the Research Article "The TopoVIB-Like protein family is required for meiotic DNA double-strand break formation" by T. Robert, A. Nore, C. Brun, C. Maffre, B. Crimi, V. Guichard, H.-M. Bourbon, B. de Massy. Science 352:aaf9649 (2016) doi:10.1126/science.aaf9649
  Robert T et al. The TopoVIB-Like protein family is required for meiotic DNA double-strand break formation. Science 351:943-9 (2016) doi:10.1126/science.aad5309
